Reaction: hydrogencarbonate (MNXM1094693) [side 1] + Glutathionyl-leuc4 (MNXM162246) [side 1] + prostaglandin C2 (MNXM7703) [side 2] = hydrogencarbonate (MNXM1094693) [side 2] + Glutathionyl-leuc4 (MNXM162246) [side 2] + prostaglandin C2 (MNXM7703) [side 1]
Mass and charge balanced. Transport between compartments.
Compounds:
- hydrogencarbonate (MNXM1094693; chebi:17544), CHO3, charge -1, SMILES [H]OC(=O)[O-]
- Glutathionyl-leuc4 (MNXM162246; biggM:HC02199)
- prostaglandin C2 (MNXM7703; chebi:133392), C20H29O4, charge -1, SMILES CCCCC[C@H](O)/C=C/C1=CCC(=O)[C@@H]1C/C=C\CCCC(=O)[O-]

The same reaction in each source database:
- BiGG: Bicarbonate [extracellular] + Glutathionyl-leuc4 [extracellular] + Prostaglandin-c2 [cytosol] = Bicarbonate [cytosol] + Glutathionyl-leuc4 [cytosol] + Prostaglandin-c2 [extracellular]

Names: Resistance-Nodulation-Cell Division (RND)
EC numbers: 2.A.60.1.5
Source identifiers: BiGG r2272
MetaNetX MNXR106169
